Organism: Mus musculus
Source: PhosphoSitePlus regulatory sites

Modified sites with a known effect (2):
- Y21 phosphorylation: LENQEQEyVQAVKSY | function: sumoylation; ubiquitination | note: inhibits ubiquitylation; induces sumoylation at K257 | PMID 23727357
- S27 phosphorylation: EYVQAVKsYKGGPGS | function: intracellular localization | PMID 16720734

Protein: Anxa1 (annexin A1)
Protein type: Calcium-binding; Lipid-binding
UniProt: P10107
